Organism: Escherichia coli (strain K12)

Member: 1,2-phenylacetyl-CoA epoxidase, subunit A, gene paaA (b1388), UniProt P76077, EC 1.14.13.149
  phenylacetyl-CoA + NADPH + O2 + H(+) = 2-(1,2-epoxy-1,2-dihydrophenyl)acetyl-CoA + NADP(+) + H2O [RHEA:32171] PMID:20660314
  Cofactors: Fe cation
  Function: Component of 1,2-phenylacetyl-CoA epoxidase multicomponent enzyme system which catalyzes the reduction of phenylacetyl-CoA (PA-CoA) to form 1,2-epoxyphenylacetyl-CoA. The subunit A is the catalytic subunit involved in the incorporation of one atom of molecular oxygen into phenylacetyl-CoA.
Member: 1,2-phenylacetyl-CoA epoxidase, subunit B, gene paaB (b1389), UniProt P76078
  Function: Component of 1,2-phenylacetyl-CoA epoxidase multicomponent enzyme system which catalyzes the reduction of phenylacetyl-CoA (PA-CoA) to form 1,2-epoxyphenylacetyl-CoA. The subunit B may play a regulatory role or be directly involved in electron transport.
Member: 1,2-phenylacetyl-CoA epoxidase, subunit C, gene paaC (b1390), UniProt P76079
  Function: Component of 1,2-phenylacetyl-CoA epoxidase multicomponent enzyme system which catalyzes the reduction of phenylacetyl-CoA (PA-CoA) to form 1,2-epoxyphenylacetyl-CoA. The subunit C may be essential for structural integrity of the alpha subunit.
Member: Putative 1,2-phenylacetyl-CoA epoxidase, subunit D, gene paaD (b1391), UniProt P76080
  Function: Possible component of 1,2-phenylacetyl-CoA epoxidase multicomponent enzyme system which catalyzes the reduction of phenylacetyl-CoA (PA-CoA) to form 1,2-epoxyphenylacetyl-CoA. The subunit D may have a function related to the maturation of the monooxygenase complex, rather than direct involvement in catalysis. PaaD could assist either in maturation of PaaE or PaaA.
Member: 1,2-phenylacetyl-CoA epoxidase, subunit E, gene paaE (b1392), UniProt P76081, EC 1.-.-.-
  Cofactors: [2Fe-2S] cluster, FAD
  Function: Component of 1,2-phenylacetyl-CoA epoxidase multicomponent enzyme system which catalyzes the reduction of phenylacetyl-CoA (PA-CoA) to form 1,2-epoxyphenylacetyl-CoA. The subunit E is a reductase with a preference for NADPH and FAD, capable of reducing cytochrome c.
Member: 2,3-dehydroadipyl-CoA hydratase, gene paaF (b1393), UniProt P76082, EC 4.2.1.17
  a (3S)-3-hydroxyacyl-CoA = a (2E)-enoyl-CoA + H2O [RHEA:16105] PMID:20660314
  a 4-saturated-(3S)-3-hydroxyacyl-CoA = a (3E)-enoyl-CoA + H2O [RHEA:20724] PMID:20660314
  Function: Catalyzes the reversible conversion of enzymatically produced 2,3-dehydroadipyl-CoA into 3-hydroxyadipyl-CoA.
Member: 1,2-epoxyphenylacetyl-CoA isomerase, gene paaG (b1394), UniProt P77467, EC 5.3.3.18
  2-(1,2-epoxy-1,2-dihydrophenyl)acetyl-CoA = 2-oxepin-2(3H)-ylideneacetyl-CoA [RHEA:31843]
Member: 3-hydroxyadipyl-CoA dehydrogenase, gene paaH (b1395), UniProt P76083, EC 1.1.1.-
  (3S)-3-hydroxyadipyl-CoA + NAD(+) = 3-oxoadipyl-CoA + NADH + H(+) [RHEA:34851] PMID:20660314
  Function: Catalyzes the oxidation of 3-hydroxyadipyl-CoA to yield 3-oxoadipyl-CoA.
  Evidence for the pathway: experimental (PMID:12846838)
Member: Acyl-coenzyme A thioesterase PaaI, gene paaI (b1396), UniProt P76084, EC 3.1.2.-
  Function: Thioesterase with a preference for ring-hydroxylated phenylacetyl-CoA esters. Hydrolyzes 3,4-dihydroxyphenylacetyl-CoA, 3-hydroxyphenylacetyl-CoA and 4-hydroxyphenylacetyl-CoA. Inactive towards 4-hydroxybenzoyl-CoA and 4-hydroxyphenacyl-CoA.
Member: 3-oxoadipyl-CoA/3-oxo-5,6-dehydrosuberyl-CoA thiolase, gene paaJ (b1397), UniProt P0C7L2, EC 2.3.1.174, 2.3.1.223
  succinyl-CoA + acetyl-CoA = 3-oxoadipyl-CoA + CoA [RHEA:19481] PMID:17259607, PMID:20660314
  2,3-didehydroadipoyl-CoA + acetyl-CoA = 3-oxo-5,6-didehydrosuberyl-CoA + CoA [RHEA:34799] PMID:17259607, PMID:20660314
Member: Phenylacetate-coenzyme A ligase, gene paaK (b1398), UniProt P76085, EC 6.2.1.30
  2-phenylacetate + ATP + CoA => phenylacetyl-CoA + AMP + diphosphate [RHEA:20956] PMID:9748275
  Evidence for the pathway: experimental (PMID:9748275)
Member: Transcriptional repressor PaaX, gene paaX (b1399), UniProt P76086
  Function: Negative regulator of the paaZ and paaABCDEFGHIJK catabolic operons. Binds the consensus sequence 5'-WWTRTGATTCGYGWT-3'. Binding of PaaX is specifically inhibited by phenylacetyl-coenzyme A (PA-CoA).
Member: Phenylacetic acid degradation protein PaaY, gene paaY (b1400), UniProt P77181
Member: Bifunctional protein PaaZ, gene paaZ (b1387), UniProt P77455, EC 3.3.2.12, 1.2.1.91
  2-oxepin-2(3H)-ylideneacetyl-CoA + H2O = 3-oxo-5,6-dehydrosuberyl-CoA semialdehyde [RHEA:31755] PMID:21296885
  3-oxo-5,6-dehydrosuberyl-CoA semialdehyde + NADP(+) + H2O = 3-oxo-5,6-didehydrosuberyl-CoA + NADPH + 2 H(+) [RHEA:31747] PMID:21296885

Pathway: phenylacetate degradation (aromatic compound metabolism) in Escherichia coli (strain K12).
